Respirovirus RNA-directed RNA polymerase L
KEGG ortholog K25521
Symbol: L
EC: 2.7.7.48, 3.6.1.-, 2.7.7.88, 2.1.1.375

Pathways
  Viral replication (map03240)

Functional classification
  KEGG Orthology (KO) > Brite Hierarchies > Viral protein families > Viral proteins
  Enzymes > 2. Transferases > 2.1  Transferring one-carbon groups > 2.1.1  Methyltransferases > 2.1.1.375  NNS virus cap methyltransferase
  Enzymes > 2. Transferases > 2.7  Transferring phosphorus-containing groups > 2.7.7  Nucleotidyltransferases > 2.7.7.48  RNA-directed RNA polymerase
  Enzymes > 2. Transferases > 2.7  Transferring phosphorus-containing groups > 2.7.7  Nucleotidyltransferases > 2.7.7.88  GDP polyribonucleotidyltransferase
  Viral proteins > -ssRNA viruses > Respirovirus

Cross-references
  GO: 0003968 0004482

References
  Newman JT et al. Sequence analysis of the Washington/1964 strain of human parainfluenza virus type 1 (HPIV1) and recovery and characterization of wild-type recombinant HPIV1 produced by reverse genetics. Virus Genes 24:77-92 (2002) PMID:11928991
